Pacsin2 (MGI:MGI:1345153)
GO-CAM causal activity model. Organism: Mus musculus.

Annotated activities:
- Pacsin2 has cytoskeletal protein binding [direct assay: PMID 11082044]
- Pacsin2 acts causally upstream of or within negative regulation of endocytosis [direct assay: PMID 11082044]
- Pacsin2 acts causally upstream of or within signal transduction [author statement supported by traceable reference: PMID 10431838]
- Pacsin2 has protein binding; input Pacsin1 [physical interaction: PMID 11082044]
- Pacsin2 has protein binding; input Wasl [physical interaction: PMID 11082044]
- Pacsin2 has protein binding; input Pacsin3 [physical interaction: PMID 11082044]
- Pacsin2 has protein binding; input Pacsin2 [physical interaction: PMID 11082044]
Other statements:
- Pacsin2 (located in caveola) [sequence orthology: PMID 24013648]
- Pacsin2 (located in cell-cell junction) [direct assay: PMID 23793062]
- Pacsin2 (located in cytoplasm) [direct assay: PMID 11082044]
- Pacsin2 (located in cytosol) [direct assay: PMID 10431838]
- Pacsin2 (located in not trans-Golgi network) [direct assay: PMID 11082044]